Reaction: phenylacetyl-CoA (MNXM1104563) + CO2 (MNXM13) + 2 a reduced ferredoxin [iron-sulfur] cluster (MNXM169) + H(+) (MNXM1) = 2 an oxidized ferredoxin [iron-sulfur] cluster (MNXM178) + CoA (MNXM727276) + 3-phenylpyruvate (MNXM730221)
Mass and charge balanced.

The same reaction in each source database:
- MetaCyc: 3-phenyl-2-oxopropanoate + coenzyme A + 2 an oxidized ferredoxin [iron-sulfur] cluster => phenylacetyl-CoA + CO2 + 2 a reduced ferredoxin [iron-sulfur] cluster + H+

Names: indolepyruvate ferredoxin oxidoreductase
EC numbers: 1.2.7.8 (indolepyruvate ferredoxin oxidoreductase)
Source identifiers: MetaCyc RXN-23387
MetaNetX MNXR200015
